pancreatic cancer
Organism: Homo sapiens
Source: CancerGeneCensus, tumour types somatic

Members (2):
1. ACVR1B, ELF3